Biomarkers
Mus musculus, Comparative Toxicogenomics Database, MeSH D015415

Interactions in context:
- Chlordecone promotes the reaction [Biomarkers metabolite binds to ACTR3B gene] (PMID 31084621)
- Chlordecone promotes the reaction [Biomarkers metabolite binds to ADGRG7 gene] (PMID 31084621)
- Chlordecone promotes the reaction [Biomarkers metabolite binds to ADIPOR2 gene] (PMID 31084621)
- Chlordecone promotes the reaction [Biomarkers metabolite binds to ADRM1 gene] (PMID 31084621)
- Chlordecone promotes the reaction [Biomarkers metabolite binds to AKR1E1 gene] (PMID 31084621)
- Chlordecone promotes the reaction [Biomarkers metabolite binds to AKR7A5 gene] (PMID 31084621)
- Chlordecone promotes the reaction [Biomarkers metabolite binds to ANKRD12 gene] (PMID 31084621)
- Chlordecone inhibits the reaction [Biomarkers metabolite binds to ANKRD6 gene] (PMID 31084621)
- Chlordecone promotes the reaction [Biomarkers metabolite binds to BTBD9 gene] (PMID 31084621)
- Chlordecone promotes the reaction [Biomarkers metabolite binds to BTN2A2 gene] (PMID 31084621)
- Chlordecone promotes the reaction [Biomarkers metabolite binds to CALM2 gene] (PMID 31084621)
- Chlordecone promotes the reaction [Biomarkers metabolite binds to CAMK2B gene] (PMID 31084621)
- Chlordecone promotes the reaction [Biomarkers metabolite binds to CCDC160 gene] (PMID 31084621)
- Chlordecone promotes the reaction [Biomarkers metabolite binds to CCDC171 gene] (PMID 31084621)
- Chlordecone promotes the reaction [Biomarkers metabolite binds to CD109 gene] (PMID 31084621)
- Chlordecone promotes the reaction [Biomarkers metabolite binds to CDS1 gene] (PMID 31084621)
- Chlordecone promotes the reaction [Biomarkers metabolite binds to CHD9 gene] (PMID 31084621)
- Chlordecone inhibits the reaction [Biomarkers metabolite binds to CINP gene] (PMID 31084621)
- Chlordecone promotes the reaction [Biomarkers metabolite binds to CLCN4 gene] (PMID 31084621)
- Chlordecone promotes the reaction [Biomarkers metabolite binds to CNTN5 gene] (PMID 31084621)
- Chlordecone promotes the reaction [Biomarkers metabolite binds to COL12A1 gene] (PMID 31084621)
- Chlordecone promotes the reaction [Biomarkers metabolite binds to CSTAD gene] (PMID 31084621)
- Chlordecone promotes the reaction [Biomarkers metabolite binds to CYP2D22 gene] (PMID 31084621)
- Chlordecone promotes the reaction [Biomarkers metabolite binds to D8ERTD738E gene] (PMID 31084621)
- Chlordecone promotes the reaction [Biomarkers metabolite binds to DAAM1 gene] (PMID 31084621)
- Chlordecone promotes the reaction [Biomarkers metabolite binds to DACT1 gene] (PMID 31084621)
- Chlordecone promotes the reaction [Biomarkers metabolite binds to DEF8 gene] (PMID 31084621)
- Chlordecone promotes the reaction [Biomarkers metabolite binds to DEFA21 gene] (PMID 31084621)
- Chlordecone promotes the reaction [Biomarkers metabolite binds to DHX40 gene] (PMID 31084621)
- Chlordecone promotes the reaction [Biomarkers metabolite binds to DMAP1 gene] (PMID 31084621)
- Chlordecone promotes the reaction [Biomarkers metabolite binds to DNAH8 gene] (PMID 31084621)
- Chlordecone promotes the reaction [Biomarkers metabolite binds to DNASE1L2 gene] (PMID 31084621)
- Chlordecone inhibits the reaction [Biomarkers metabolite binds to DYNLT1A gene] (PMID 31084621)
- Chlordecone promotes the reaction [Biomarkers metabolite binds to DYNLT1A gene] (PMID 31084621)
- Chlordecone inhibits the reaction [Biomarkers metabolite binds to DYNLT1B gene] (PMID 31084621)
- Chlordecone promotes the reaction [Biomarkers metabolite binds to DYNLT1B gene] (PMID 31084621)
- Chlordecone promotes the reaction [Biomarkers metabolite binds to DYNLT1C gene] (PMID 31084621)
- Chlordecone promotes the reaction [Biomarkers metabolite binds to DYNLT1F gene] (PMID 31084621)
- Chlordecone promotes the reaction [Biomarkers metabolite binds to ECI1 gene] (PMID 31084621)
- Chlordecone promotes the reaction [Biomarkers metabolite binds to EIF3J2 gene] (PMID 31084621)
- Chlordecone inhibits the reaction [Biomarkers metabolite binds to EIF5A2 gene] (PMID 31084621)
- Chlordecone promotes the reaction [Biomarkers metabolite binds to EPCAM gene] (PMID 31084621)
- Chlordecone promotes the reaction [Biomarkers metabolite binds to ERAP1 gene] (PMID 31084621)
- Chlordecone promotes the reaction [Biomarkers metabolite binds to ERDR1X gene] (PMID 31084621)
- Chlordecone promotes the reaction [Biomarkers metabolite binds to FAM69A gene] (PMID 31084621)
- Chlordecone promotes the reaction [Biomarkers metabolite binds to GLO1 gene] (PMID 31084621)
- Chlordecone promotes the reaction [Biomarkers metabolite binds to GLP1R gene] (PMID 31084621)
- Chlordecone promotes the reaction [Biomarkers metabolite binds to GRM2 gene] (PMID 31084621)
- Chlordecone promotes the reaction [Biomarkers metabolite binds to GTDC1 gene] (PMID 31084621)
- Chlordecone promotes the reaction [Biomarkers metabolite binds to H2-BL gene] (PMID 31084621)
- Chlordecone promotes the reaction [Biomarkers metabolite binds to H2-T22 gene] (PMID 31084621)
- Chlordecone promotes the reaction [Biomarkers metabolite binds to H2-T23 gene] (PMID 31084621)
- Chlordecone promotes the reaction [Biomarkers metabolite binds to H2-T24 gene] (PMID 31084621)
- Chlordecone promotes the reaction [Biomarkers metabolite binds to H4C8 gene] (PMID 31084621)
- Chlordecone promotes the reaction [Biomarkers metabolite binds to H60B gene] (PMID 31084621)
- Chlordecone promotes the reaction [Biomarkers metabolite binds to HBS1L gene] (PMID 31084621)
- Chlordecone promotes the reaction [Biomarkers metabolite binds to HUNK gene] (PMID 31084621)
- Chlordecone promotes the reaction [Biomarkers metabolite binds to IFI204 gene] (PMID 31084621)
- Chlordecone promotes the reaction [Biomarkers metabolite binds to IPO5 gene] (PMID 31084621)
- Chlordecone promotes the reaction [Biomarkers metabolite binds to IPO8 gene] (PMID 31084621)
- Chlordecone promotes the reaction [Biomarkers metabolite binds to KLF17 gene] (PMID 31084621)
- Chlordecone promotes the reaction [Biomarkers metabolite binds to KRT8 gene] (PMID 31084621)
- Chlordecone promotes the reaction [Biomarkers metabolite binds to LAMA5 gene] (PMID 31084621)
- Chlordecone promotes the reaction [Biomarkers metabolite binds to LRFN5 gene] (PMID 31084621)
- Chlordecone promotes the reaction [Biomarkers metabolite binds to LRP11 gene] (PMID 31084621)
- Chlordecone promotes the reaction [Biomarkers metabolite binds to MAP1B gene] (PMID 31084621)
- Chlordecone promotes the reaction [Biomarkers metabolite binds to METTL18 gene] (PMID 31084621)
- Chlordecone promotes the reaction [Biomarkers metabolite binds to MNDA gene] (PMID 31084621)
- Chlordecone promotes the reaction [Biomarkers metabolite binds to MORF4L1 gene] (PMID 31084621)
- Chlordecone promotes the reaction [Biomarkers metabolite binds to MRGPRB5 gene] (PMID 31084621)
- Chlordecone promotes the reaction [Biomarkers metabolite binds to MRGPRX1 gene] (PMID 31084621)
- Chlordecone promotes the reaction [Biomarkers metabolite binds to MRPS24 gene] (PMID 31084621)
- Chlordecone promotes the reaction [Biomarkers metabolite binds to MRPS27 gene] (PMID 31084621)
- Chlordecone promotes the reaction [Biomarkers metabolite binds to MRTO4 gene] (PMID 31084621)
- Chlordecone promotes the reaction [Biomarkers metabolite binds to MX2 gene] (PMID 31084621)
- Chlordecone promotes the reaction [Biomarkers metabolite binds to MYB gene] (PMID 31084621)
- Chlordecone promotes the reaction [Biomarkers metabolite binds to NAV3 gene] (PMID 31084621)
- Chlordecone promotes the reaction [Biomarkers metabolite binds to NDUFA6 gene] (PMID 31084621)
- Chlordecone promotes the reaction [Biomarkers metabolite binds to NID1 gene] (PMID 31084621)
- Chlordecone promotes the reaction [Biomarkers metabolite binds to NKAIN3 gene] (PMID 31084621)
- Chlordecone promotes the reaction [Biomarkers metabolite binds to NKX6-1 gene] (PMID 31084621)
- Chlordecone promotes the reaction [Biomarkers metabolite binds to OR1AA2 gene] (PMID 31084621)
- Chlordecone promotes the reaction [Biomarkers metabolite binds to OR4A78 gene] (PMID 31084621)
- Chlordecone promotes the reaction [Biomarkers metabolite binds to OR4A79 gene] (PMID 31084621)
- Chlordecone promotes the reaction [Biomarkers metabolite binds to OR4K15B gene] (PMID 31084621)
- Chlordecone promotes the reaction [Biomarkers metabolite binds to OR4K15C gene] (PMID 31084621)
- Chlordecone inhibits the reaction [Biomarkers metabolite binds to PHF6 gene] (PMID 31084621)
- Chlordecone promotes the reaction [Biomarkers metabolite binds to PIANP gene] (PMID 31084621)
- Chlordecone promotes the reaction [Biomarkers metabolite binds to PIK3C3 gene] (PMID 31084621)
- Chlordecone promotes the reaction [Biomarkers metabolite binds to PRDM13 gene] (PMID 31084621)
- Chlordecone promotes the reaction [Biomarkers metabolite binds to PTX3 gene] (PMID 31084621)
- Chlordecone promotes the reaction [Biomarkers metabolite binds to RAP2A gene] (PMID 31084621)
- Chlordecone inhibits the reaction [Biomarkers metabolite binds to REX2 gene] (PMID 31084621)
- Chlordecone promotes the reaction [Biomarkers metabolite binds to RFWD2 gene] (PMID 31084621)
- Chlordecone promotes the reaction [Biomarkers metabolite binds to RNASET2A gene] (PMID 31084621)
- Chlordecone promotes the reaction [Biomarkers metabolite binds to RNASET2B gene] (PMID 31084621)
- Chlordecone promotes the reaction [Biomarkers metabolite binds to RNF225 gene] (PMID 31084621)
- Chlordecone promotes the reaction [Biomarkers metabolite binds to RPL5 gene] (PMID 31084621)
- Chlordecone inhibits the reaction [Biomarkers metabolite binds to RPS5 gene] (PMID 31084621)
- Chlordecone promotes the reaction [Biomarkers metabolite binds to RRAGD gene] (PMID 31084621)
- Chlordecone promotes the reaction [Biomarkers metabolite binds to RSPH3A gene] (PMID 31084621)
- Chlordecone promotes the reaction [Biomarkers metabolite binds to SAMD9L gene] (PMID 31084621)
- Chlordecone promotes the reaction [Biomarkers metabolite binds to SASH1 gene] (PMID 31084621)
- Chlordecone promotes the reaction [Biomarkers metabolite binds to SCAF4 gene] (PMID 31084621)
- Chlordecone promotes the reaction [Biomarkers metabolite binds to SCAF8 gene] (PMID 31084621)
- Chlordecone promotes the reaction [Biomarkers metabolite binds to SCGB2A2 gene] (PMID 31084621)
- Chlordecone promotes the reaction [Biomarkers metabolite binds to SH2D1B1 gene] (PMID 31084621)
- Chlordecone promotes the reaction [Biomarkers metabolite binds to SH2D1B2 gene] (PMID 31084621)
- Chlordecone inhibits the reaction [Biomarkers metabolite binds to SLC2A2 gene] (PMID 31084621)
- Chlordecone promotes the reaction [Biomarkers metabolite binds to SLFN5 gene] (PMID 31084621)
- Chlordecone promotes the reaction [Biomarkers metabolite binds to SLFN8 gene] (PMID 31084621)
- Chlordecone promotes the reaction [Biomarkers metabolite binds to SLFN9 gene] (PMID 31084621)
- Chlordecone promotes the reaction [Biomarkers metabolite binds to SNX3 gene] (PMID 31084621)
- Chlordecone promotes the reaction [Biomarkers metabolite binds to SPANXN4 gene] (PMID 31084621)
- Chlordecone promotes the reaction [Biomarkers metabolite binds to STK26 gene] (PMID 31084621)
- Chlordecone promotes the reaction [Biomarkers metabolite binds to STXBP3-PS gene] (PMID 31084621)
- Chlordecone promotes the reaction [Biomarkers metabolite binds to SYT1 gene] (PMID 31084621)
- Chlordecone promotes the reaction [Biomarkers metabolite binds to TAGAP1 gene] (PMID 31084621)
- Chlordecone promotes the reaction [Biomarkers metabolite binds to TBC1D9 gene] (PMID 31084621)
- Chlordecone promotes the reaction [Biomarkers metabolite binds to TBCE gene] (PMID 31084621)
- Chlordecone promotes the reaction [Biomarkers metabolite binds to TEX264 gene] (PMID 31084621)
- Chlordecone inhibits the reaction [Biomarkers metabolite binds to TMEM181A gene] (PMID 31084621)
- Chlordecone promotes the reaction [Biomarkers metabolite binds to TMEM181A gene] (PMID 31084621)
- Chlordecone inhibits the reaction [Biomarkers metabolite binds to TMEM267 gene] (PMID 31084621)
- Chlordecone promotes the reaction [Biomarkers metabolite binds to TMTC1 gene] (PMID 31084621)
- Chlordecone promotes the reaction [Biomarkers metabolite binds to TNFRSF8 gene] (PMID 31084621)
- Chlordecone promotes the reaction [Biomarkers metabolite binds to TSGA8 gene] (PMID 31084621)
- Chlordecone inhibits the reaction [Biomarkers metabolite binds to TTBK1 gene] (PMID 31084621)
- Chlordecone promotes the reaction [Biomarkers metabolite binds to TUBB3 gene] (PMID 31084621)
- Chlordecone promotes the reaction [Biomarkers metabolite binds to TWSG1 gene] (PMID 31084621)
- Chlordecone promotes the reaction [Biomarkers metabolite binds to UCP1 gene] (PMID 31084621)
- Chlordecone promotes the reaction [Biomarkers metabolite binds to ULBP1 gene] (PMID 31084621)
- Chlordecone promotes the reaction [Biomarkers metabolite binds to UST gene] (PMID 31084621)
- Chlordecone promotes the reaction [Biomarkers metabolite binds to VEPH1 gene] (PMID 31084621)
- Chlordecone promotes the reaction [Biomarkers metabolite binds to VMN2R29 gene] (PMID 31084621)
- Chlordecone promotes the reaction [Biomarkers metabolite binds to VMN2R81 gene] (PMID 31084621)
- Chlordecone promotes the reaction [Biomarkers metabolite binds to VMN2R82 gene] (PMID 31084621)
- Chlordecone promotes the reaction [Biomarkers metabolite binds to YKT6 gene] (PMID 31084621)
- Chlordecone promotes the reaction [Biomarkers metabolite binds to YPEL2 gene] (PMID 31084621)
- Chlordecone promotes the reaction [Biomarkers metabolite binds to ZEB2 gene] (PMID 31084621)
- Chlordecone promotes the reaction [Biomarkers metabolite binds to ZFP324 gene] (PMID 31084621)
- Chlordecone promotes the reaction [Biomarkers metabolite binds to ZFP772 gene] (PMID 31084621)
- Chlordecone promotes the reaction [Biomarkers metabolite binds to ZFP825 gene] (PMID 31084621)
- Chlordecone inhibits the reaction [Biomarkers metabolite binds to ZFP839 gene] (PMID 31084621)
- Chlordecone promotes the reaction [Biomarkers metabolite binds to ZFP960 gene] (PMID 31084621)
- Chlordecone inhibits the reaction [Biomarkers metabolite binds to ZFP981 gene] (PMID 31084621)
- Chlordecone inhibits the reaction [Biomarkers metabolite binds to ZFP991 gene] (PMID 31084621)
- Chlordecone inhibits the reaction [Biomarkers metabolite binds to ZFP993 gene] (PMID 31084621)
- Chlordecone promotes the reaction [Biomarkers metabolite binds to ZFP994 gene] (PMID 31084621)
- Chlordecone inhibits the reaction [Biomarkers metabolite binds to ZSCAN22 gene] (PMID 31084621)

Effects on cell and tissue processes:
- [Chlordecone results in increased ubiquitination of Biomarkers] which results in increased histone H2A monoubiquitination, in Oocytes (PMID 31084621)
- [Chlordecone results in increased ubiquitination of Biomarkers] which results in increased histone H2A monoubiquitination, in Ovary, Stromal Cells, Sex Chromatin (PMID 31084621)
- [Chlordecone results in increased methylation of Biomarkers] which results in decreased histone H3-K4 trimethylation, in Oocytes (PMID 31084621)
- [Chlordecone results in decreased acetylation of Biomarkers] which results in increased negative regulation of histone H4 acetylation, in Oocytes (PMID 31084621)
- [Chlordecone results in increased methylation of Biomarkers] which results in increased positive regulation of histone H3-K27 trimethylation, in Ovary, Stromal Cells (PMID 31084621)
- [Chlordecone results in increased methylation of Biomarkers] which results in increased positive regulation of histone H3-K27 trimethylation, in Oocytes (PMID 31084621)
